Pathway figure: Main signaling pathway of cell division cycle 20 homologue (CDC20) in cancers
Paper: The potential role of CDC20 in tumorigenesis, cancer progression and therapy: A narrative review. Feng Xian, et al. Medicine (Baltimore). 2023 Sep 08;102(36):e35038. PMC10489547, F3
Automatic matches of the figure's words to Homo sapiens gene names (unchecked): MIR7515, MIR1321, MIIP, MYBL2, CDC20, ANAPC2, WNT1, WNT3A, UBE2S, NUSAP1, VHL, JAK2, STAT3, SOX2, CCNB1

Caption: The main signaling pathway of cell division cycle 20 homologue (CDC20) in cancers.
